RHEA:51704: xanthohumol 4-O-methyltransferase

Enzyme classification: EC 2.1.1.339, xanthohumol 4-O-methyltransferase
Equation: xanthohumol + S-adenosyl-L-methionine = 4-O-methylxanthohumol + S-adenosyl-L-homocysteine + H(+)
Participants:
- xanthohumol: CHEBI:66331; formula C21H22O5, charge 0; SMILES COc1cc(O)c(CC=C(C)C)c(O)c1C(=O)/C=C/c1ccc(O)cc1
- S-adenosyl-L-methionine [S-adenosyl-L-methionine zwitterion]: CHEBI:59789; formula C15H23N6O5S, charge 1; SMILES C[S+](CC[C@H]([NH3+])C(=O)[O-])C[C@H]1O[C@@H](n2cnc3c(N)ncnc32)[C@H](O)[C@@H]1O
- 4-O-methylxanthohumol: CHEBI:139593; formula C22H24O5, charge 0; SMILES COc1ccc(/C=C/C(=O)c2c(OC)cc(O)c(CC=C(C)C)c2O)cc1
- S-adenosyl-L-homocysteine [S-adenosyl-L-homocysteine zwitterion]: CHEBI:57856; formula C14H20N6O5S, charge 0; SMILES Nc1ncnc2c1ncn2[C@@H]1O[C@H](CSCC[C@H]([NH3+])C(=O)[O-])[C@@H](O)[C@H]1O
- H(+) [hydron]: CHEBI:15378; formula H, charge 1; SMILES [H+]
Reaction SMILES (left to right): COC1=CC(O)=C(CC=C(C)C)C(O)=C1C(=O)/C=C/C1=CC=C(O)C=C1.C[S+](CC[C@H]([NH3+])C(=O)[O-])C[C@H]1O[C@@H](N2C=NC3=C2N=CN=C3N)[C@H](O)[C@@H]1O>>COC1=CC=C(/C=C/C(=O)C2=C(O)C(CC=C(C)C)=C(O)C=C2OC)C=C1.NC1=NC=NC2=C1N=CN2[C@@H]1O[C@H](CSCC[C@H]([NH3+])C(=O)[O-])[C@@H](O)[C@H]1O.[H+]
Status: approved, chemically balanced.
Cross-references: MetaCyc RXN-18475; KEGG R12264

Enzymes curated in Swiss-Prot (1 proteins, 1 organisms):
- Humulus lupulus (European hop): OMT2, Xanthohumol 4-O-methyltransferase (B0ZB56; physiological direction left-to-right; experimental; PMID:18223037)

Literature: PMID:18223037
